OptFlux repository model iJK849: arginine and proline metabolism, cysteine and methionine metabolism
Organism: an organism that the file does not name
1 reaction.

1. adenosylmethionine decarboxylase (ADSMETHDEC)
   adlmet + H+ => adsmeth + CO2  (cytosol)